Relations of Homo sapiens ACTG1P25 in Comparative Toxicogenomics Database, through Pathway Commons

ACTG1P25 is affected by sodium arsenite [PMID 34032870].